A KEGG BRITE hierarchy

Photosystem and electron transport system
Photosystem II (P680 chlorophyll a) [OT]
  Main subunits
    K02703 psbA; photosystem II P680 reaction center D1 protein [EC:1.10.3.9]
    K02706 psbD; photosystem II P680 reaction center D2 protein [EC:1.10.3.9]
    K02705 psbC; photosystem II CP43 chlorophyll apoprotein
    K02704 psbB; photosystem II CP47 chlorophyll apoprotein
    K02707 psbE; photosystem II cytochrome b559 subunit alpha
    K02708 psbF; photosystem II cytochrome b559 subunit beta
  Other common subunits
    K02713 psbL; photosystem II PsbL protein
    K02711 psbJ; photosystem II PsbJ protein
    K02709 psbH; photosystem II PsbH protein
    K02710 psbI; photosystem II PsbI protein
    K02712 psbK; photosystem II PsbK protein
    K02714 psbM; photosystem II PsbM protein
    K02718 psbT; photosystem II PsbT protein
    K02724 psbZ; photosystem II PsbZ protein
    K02723 psbY; photosystem II PsbY protein
    K08902 psb27; photosystem II Psb27 protein
    K08903 psb28; photosystem II 13kDa protein
    K02716 psbO; photosystem II oxygen-evolving enhancer protein 1
    K02717 psbP; photosystem II oxygen-evolving enhancer protein 2
  Other subunits in plants
    K08901 psbQ; photosystem II oxygen-evolving enhancer protein 3
    K03541 psbR; photosystem II 10kDa protein
    K03542 psbS; photosystem II 22kDa protein
    K02721 psbW; photosystem II PsbW protein
  Other subunits in cyanobacteria
    K02720 psbV; photosystem II cytochrome c550
    K02719 psbU; photosystem II PsbU protein
    K02722 psbX; photosystem II PsbX protein
    K08904 psb28-2; photosystem II Psb28-2 protein
Photosystem I (P700 chlorophyll a) [OT]
  Main subunits
    K02689 psaA; photosystem I P700 chlorophyll a apoprotein A1 [EC:1.97.1.12]
    K02690 psaB; photosystem I P700 chlorophyll a apoprotein A2 [EC:1.97.1.12]
    K02691 psaC; photosystem I iron-sulfur center [EC:1.97.1.12]
    K02692 psaD; photosystem I subunit II
    K02693 psaE; photosystem I subunit IV
    K02694 psaF; photosystem I subunit III
  Other common subunits
    K02696 psaI; photosystem I subunit VIII
    K02697 psaJ; photosystem I subunit IX
    K02698 psaK; photosystem I subunit X
    K02699 psaL; photosystem I subunit XI
  Other subunits in plants
    K08905 psaG; photosystem I subunit V
    K02695 psaH; photosystem I subunit VI
    K02701 psaN; photosystem I subunit PsaN
    K14332 psaO; photosystem I subunit PsaO
  Other subunits in cyanobacteria
    K02700 psaM; photosystem I subunit XII
    K02702 psaX; photosystem I 4.8kDa protein
Cytochrome b6/f complex [OT]
  K02634 petA; apocytochrome f
  K02635 petB; cytochrome b6
  K02636 petC; cytochrome b6-f complex iron-sulfur subunit [EC:7.1.1.6]
  K02637 petD; cytochrome b6-f complex subunit 4
  K02640 petG; cytochrome b6-f complex subunit 5
  K02642 petL; cytochrome b6-f complex subunit 6
  K02643 petM; cytochrome b6-f complex subunit 7
  K03689 petN; cytochrome b6-f complex subunit 8
Photosynthetic electron transport
  K02638 petE; plastocyanin
  K02639 petF; ferredoxin
  K02641 petH; ferredoxin--NADP+ reductase [EC:1.18.1.2]
  K08906 petJ; cytochrome c6
F-type ATPase [OT]
  K02114 ATPF1E, atpC; F-type H+-transporting ATPase subunit epsilon
  K02112 ATPF1B, atpD; F-type H+/Na+-transporting ATPase subunit beta [EC:7.1.2.2 7.2.2.1]
  K02115 ATPF1G, atpG; F-type H+-transporting ATPase subunit gamma
  K02111 ATPF1A, atpA; F-type H+/Na+-transporting ATPase subunit alpha [EC:7.1.2.2 7.2.2.1]
  K02113 ATPF1D, atpH; F-type H+-transporting ATPase subunit delta
  K02109 ATPF0B, atpF; F-type H+-transporting ATPase subunit b
  K02110 ATPF0C, atpE; F-type H+-transporting ATPase subunit c
  K02108 ATPF0A, atpB; F-type H+-transporting ATPase subunit a
  K02116 atpI; ATP synthase protein I

Antenna proteins
Phycobilisome - Cyanobacteria, Red alga [OT]
  Allophycocyanin (AP)
    K02092 apcA; allophycocyanin alpha subunit
    K02093 apcB; allophycocyanin beta subunit
    K02094 apcC; phycobilisome core linker protein
    K02095 apcD; allophycocyanin-B
    K02096 apcE; phycobilisome core-membrane linker protein
    K02097 apcF; phycobilisome core component
  Phycocyanin (PC)
    K02284 cpcA; phycocyanin alpha chain
    K02285 cpcB; phycocyanin beta chain
    K02286 cpcC; phycocyanin-associated rod linker protein
    K02287 cpcD; phycocyanin-associated, rod
    K02288 cpcE; phycocyanobilin lyase subunit alpha [EC:4.4.1.32]
    K02289 cpcF; phycocyanobilin lyase subunit beta [EC:4.4.1.32]
    K20713 rpcG; R-phycocyanin alpha-cysteine-84 phycourobilin lyase/isomerase [EC:4.4.1.33]
    K02290 cpcG; phycobilisome rod-core linker protein
  Phycoerythrocyanin (PEC)
    K02628 pecA; phycoerythrocyanin alpha chain
    K02629 pecB; phycoerythrocyanin beta chain
    K02630 pecC; phycoerythrocyanin-associated rod linker protein
    K02631 pecE; phycoerythrocyanin alpha-cysteine-84 phycoviolobilin lyase/isomerase subunit PecE [EC:4.4.1.31]
    K02632 pecF; phycoerythrocyanin alpha-cysteine-84 phycoviolobilin lyase/isomerase subunit PecF [EC:4.4.1.31]
  Phycoerythrin (PE)
    K05376 cpeA, mpeA; phycoerythrin alpha chain
    K05377 cpeB, mpeB; phycoerythrin beta chain
    K05378 cpeC, mpeC; phycoerythrin-associated linker protein
    K05379 cpeD, mpeD; phycoerythrin-associated linker protein
    K05380 cpeE; phycoerythrin-associated linker protein
    K05381 cpeR; phycoerythrin-associated linker protein
    K05382 cpeS; phycoerythrin-associated linker protein
    K05383 cpeT; CpeT protein
    K05384 cpeU, mpeU; bilin biosynthesis protein
    K05385 cpeY; bilin biosynthesis protein
    K05386 cpeZ; bilin biosynthesis protein
Light-harvesting chlorophyll-protein complex (LHC) - Plant, Green alga [OT]
  LHCI
    K08907 LHCA1; light-harvesting complex I chlorophyll a/b binding protein 1
    K08908 LHCA2; light-harvesting complex I chlorophyll a/b binding protein 2
    K08909 LHCA3; light-harvesting complex I chlorophyll a/b binding protein 3
    K08910 LHCA4; light-harvesting complex I chlorophyll a/b binding protein 4
    K08911 LHCA5; light-harvesting complex I chlorophyll a/b binding protein 5
  LHCII
    K08912 LHCB1; light-harvesting complex II chlorophyll a/b binding protein 1
    K08913 LHCB2; light-harvesting complex II chlorophyll a/b binding protein 2
    K08914 LHCB3; light-harvesting complex II chlorophyll a/b binding protein 3
    K08915 LHCB4; light-harvesting complex II chlorophyll a/b binding protein 4
    K08916 LHCB5; light-harvesting complex II chlorophyll a/b binding protein 5
    K08917 LHCB6; light-harvesting complex II chlorophyll a/b binding protein 6
    K14172 LHCB7; light-harvesting complex II chlorophyll a/b binding protein 7
Chlorophyll a/b binding light-harvesting protein (PCB) - Prochlorophyta [OT]
  K08918 pcbA; chlorophyll a/b binding light-harvesting protein PcbA
  K08919 pcbB; chlorophyll a/b binding light-harvesting protein PcbB
  K08920 pcbC; chlorophyll a/b binding light-harvesting protein PcbC
  K08921 pcbD; chlorophyll a/b binding light-harvesting protein PcbD
  K08922 pcbE; chlorophyll a/b binding light-harvesting protein PcbE
  K08923 pcbF; chlorophyll a/b binding light-harvesting protein PcbF
  K08924 pcbG; chlorophyll a/b binding light-harvesting protein PcbG
  K08925 pcbH; chlorophyll a/b binding light-harvesting protein PcbH

Anoxygenic photosystem
Purple bacteria - Photosystem II related [OT]
  RC-LH1 complex
    K08928 pufL; photosynthetic reaction center L subunit
    K08929 pufM; photosynthetic reaction center M subunit
    K13991 puhA; photosynthetic reaction center H subunit
    K13994 pufX; photosynthetic reaction center PufX protein
    K13992 pufC; photosynthetic reaction center cytochrome c subunit
    K08926 pufA; light-harvesting complex 1 alpha chain
    K08927 pufB; light-harvesting complex 1 beta chain
  LH2
    K08930 pucA; light-harvesting protein B-800-850 alpha chain
    K08939 pucB; light-harvesting protein B-800-850 beta chain
Green sulfur bacteria - Photosystem I related [OT]
  Reaction center
    K08940 pscA; photosystem P840 reaction center large subunit
    K08941 pscB; photosystem P840 reaction center iron-sulfur protein
    K08942 pscC; photosystem P840 reaction center cytochrome c551
    K08943 pscD; photosystem P840 reaction center protein PscD
  FMO Protein
    K08944 fmoA; bacteriochlorophyll A protein
  Chlorosome
    K08945 csmA; chlorosome envelope protein A
    K08946 csmB; chlorosome envelope protein B
    K08947 csmC; chlorosome envelope protein C
    K08948 csmD; chlorosome envelope protein D
    K08949 csmE; chlorosome envelope protein E
    K08950 csmF; chlorosome envelope protein F
    K08951 csmH; chlorosome envelope protein H
    K08952 csmI; chlorosome envelope protein I
    K08953 csmJ; chlorosome envelope protein J
    K08954 csmX; chlorosome envelope protein X

The hierarchy described above: Photosynthesis Proteins
KEGG BRITE hierarchy ko00194
